OptFlux repository model iYali4: Propanoate metabolism
Organism: Yarrowia lipolytica CLIB122
3 reactions and 5 genes.

1. 2-methylcitrate synthase, EC 2.3.3.5
   H2O_H2O + oxaloacetate_C4H4O5 + propionyl-CoA_C24H36N7O17P3S -> H+_p+1 + coenzyme A_C21H36N7O16P3S + 2-methylcitrate_C7H7O7  (mitochondrion)
   Genes: YALI0E00638g or YALI0E02684g

2. aconitase, EC 4.2.1.79
   2-methylcitrate_C7H7O7 <-> (2S,3R)-3-hydroxybutane-1,2,3-tricarboxylic acid_C7H10O7  (mitochondrion)
   Genes: YALI0F02497g

3. methylisocitrate lyase, EC 4.1.3.30
   (2S,3R)-3-hydroxybutane-1,2,3-tricarboxylic acid_C7H10O7 -> pyruvate_C3H4O3 + succinate_C4H6O4  (mitochondrion)
   Genes: YALI0C16885g or YALI0F31999g